MIR29B2 (microRNA 29b-2)
Signalling relations curated in SPIKE. Organism: Homo sapiens.

Member of: miR-29 (family)
Downstream: MIR29B2 inhibits (-) CDK6 by mrna stability [Zhao 2010, PMID 20086245] [Wan 2011, PMID 21741842]
Downstream: MIR29B2 inhibits (-) CDC42 by mrna stability [Wan 2011, PMID 21741842] [Park 2009, PMID 19079265]